Pathway figure: Swimming towards solutions: using fish and frogs as models for understanding RASopathies
Paper: Swimming towards solutions: using fish and frogs as models for understanding RASopathies. Victoria L. Patterson, et al. Birth Defects Res. ;112(10):749-765. PMC7968373, Figure 1:
Possible Homo sapiens genes, matched automatically to the figure's text: GRB2, SPRED1, NF1, CBL, LZTR1, MRAS, SHOC2

Caption: Signaling is triggered by binding of extracellular ligand to a receptor tyrosine kinase (RTK). Activation of the RTK recruits Tyrosine-protein phosphatase non-receptor type 11 (SHP2) and Growth factor receptor-bound protein 2 (GRB2), which subsequently recruits RAS guanine exchange factors such as Son of sevenless homolog 1 (SOS) to the membrane. SOS promotes the exchange of GDP for GTP, activating RAS. RAS-GTP initiates the phosphorylation cascade involving Mitogen-activated protein kinase kinase kinases (RAF), mitogen-activated protein kinase kinases (MEK) and mitogen-activated protein kinases (ERK). Meanwhile, feedback loops modulate signaling. The E3 ubiquitin protein ligase CBL mediates degradation of the RTK. Sprouty-related EVH1 domain-containing protein 1 (SPRED1) recruits the GTPase activating protein Neurofibromin 1 (NF1) to the membrane, returning RAS to a GDP-bound inactive state. Leucine-zipper-like transcriptional regulator 1 (LZTR1) ubiquitinates RAS to prevent its membrane localization. A complex of Protein phosphatase 1 (PP1), Leucine-rich repeat protein SHOC2, and MRAS GTPase dephosphorylates RAF, allowing 14-3-3 protein to switch from stabilizing the inactive form of RAF to facilitating active RAF dimer formation. Both activating mutations (green) in pathway components and inactivating mutations (purple) in negative regulators cause activation of the signaling pathway. Components that do not cause RASopathies are not shown unless no alternative protein is associated with disease (gray).
